Protective Effect of Natural Medicinal Plants on Cardiomyocyte Injury in Heart Failure: Targeting the Dysregulation of Mitochondrial Homeostasis and Mitophagy
Protective Effect of Natural Medicinal Plants on Cardiomyocyte Injury in Heart Failure: Targeting the Dysregulation of Mitochondrial Homeostasis and Mitophagy. Qi Wang, et al. Oxid Med Cell Longev. 2022;2022:3617086. PMC9484955, F1

Mitochondrial dysfunction-mediated apoptosis and necroptosis. Oxidative stress injury is the main mechanism of decreased defense function caused by increased mitochondrial ROS generation and decreased activity of antioxidant enzymes such as SOD/GSH/CAT. When myocardial ischemia, hypoxia, and other pathological changes occur, dysfunction in mitochondrial oxidative phosphorylation leads to mitochondrial respiratory chain damage, which directly or indirectly damages myocardial cells. Mitochondrial oxygen free radicals can regulate cellular signal transduction pathways, causing lipid peroxidation, protein function inhibition, and G protein-effector coupling dysregulation, resulting in heart failure. Additionally, the ROS can mediate apoptosis through the caspase pathway. It can inhibit cardiac diastolic and systolic function by modifying myocardial myofibrillar proteins through ROS oxidation, resulting in decreased cardiac function. ROS can also regulate the activity of NF-κB, thereby activating the signaling pathway that induces cardiac hypertrophy and the transcriptional expression of related genes. Mitochondria can also maintain calcium balance in the body by uptake and excretion of Ca2+. The concentration of mitochondrial Ca2+ plays substantial role in the generation of mitochondrial ATP, the permeability of ion channels, and the regulation of calcium signal transduction pathways. The number of mitochondria is reduced in exhausted cardiomyocytes, and the uptake capacity of the sarcoplasmic reticulum is reduced. Consequently, the cellular accumulation Ca2+ becomes excessive, which in turn affects the oxidative phosphorylation process, thereby reducing ATP synthesis and inducing cardiomyocyte apoptosis through the caspase pathway. When calcium overload occurs, excessive cytoplasmic Ca2+ is taken up by the mitochondria, the mitochondrial membrane potential decreases, the osmotic transport channels are opened, ATP consumption increases, and myocardial injury occurs. Decreased calcium content in the sarcoplasmic reticulum of cardiomyocytes leads to impaired calcium release and weakened myocardial contractility aggravating the degree of heart failure. Increased Ca2+ concentration will activate calcium ion-dependent protein kinases and phospholipases, degrade membrane phospholipids and structural proteins, and increase mitochondrial membrane permeability, causing mitochondrial deformation and swelling. This affects ATP synthesis and aggravates energy metabolism disorders.

Candidate Homo sapiens genes, from OCR of the figure and alias matching: RYR2, BAX, NLRP3, IL18
